A mathematical model (Homo sapiens)

Compartments: cytoplasm (size 3.2) GO:0005737; extracellular (size 1344) GO:0005576; nucleus (size 1.056) GO:0005634

Species
- A20 [cytoplasm]: initial 0.104434; UniProt P21580 TNFAIP3
- A20_mRNA [nucleus]: initial 5.56657e-05; Ensembl ENST00000237289
- BAR [cytoplasm]: initial 0.28789; UniProt Q9NZS9 BFAR
- BAR:Casp8 [cytoplasm]: symbol BAR_Casp8; initial 0; UniProt Q14790 CASP8; UniProt Q9NZS9 BFAR
- Casp3 [cytoplasm]: initial 0; UniProt P42574 CASP3
- Casp6 [cytoplasm]: initial 0; UniProt P55212 CASP6
- Casp8 [cytoplasm]: initial 0; UniProt Q14790 CASP8
- FADD [cytoplasm]: initial 0.30944; UniProt Q13158 FADD
- FLIP [cytoplasm]: initial 0.0320472; UniProt O15519 CFLAR
- FLIP_mRNA [nucleus]: initial 0.000139056; Ensembl ENST00000309955
- IKK [cytoplasm]: initial 0.64; UniProt O15111 CHUK
- IKKa [cytoplasm]: initial 0; UniProt O15111 CHUK
- IkBa [cytoplasm]: initial 0.00101518; UniProt P25963 NFKBIA
- IkBa_N [nucleus]: initial 0.0013839; UniProt P25963 NFKBIA
- IkBa:NFkB [cytoplasm]: symbol IkBa_NFkB; initial 0.0151032; UniProt P19838 NFKB1; UniProt P25963 NFKBIA
- IkBa:NFkB_N [nucleus]: symbol IkBa_NFkB_N; initial 9.00189e-05; UniProt P19838 NFKB1; UniProt P25963 NFKBIA
- IkBa_mRNA [nucleus]: initial 5.31517e-05; Ensembl ENST00000216797
- NFkB [cytoplasm]: initial 0.000115365; UniProt P19838 NFKB1
- NFkB_N [nucleus]: initial 0.000691431; UniProt P19838 NFKB1
- PARP [cytoplasm]: initial 1.66667; UniProt P09874 PARP1
- PIkBa [cytoplasm]: initial 0; UniProt P25963 NFKBIA
- RIP [cytoplasm]: initial 0.20256; UniProt Q13546 RIPK1
- TNFR [cytoplasm]: initial 0.00028; UniProt P19438 TNFRSF1A
- TNFRC1 [cytoplasm]: initial 0; UniProt Q13546 RIPK1; UniProt Q12933 TRAF2; UniProt Q15628 TRADD; UniProt P01375 TNF; UniProt P19438 TNFRSF1A
- TNFRC2 [cytoplasm]: initial 0; UniProt Q13158 FADD; UniProt Q15628 TRADD; UniProt P01375 TNF; UniProt P19438 TNFRSF1A
- TNFRC2:FLIP [cytoplasm]: symbol TNFRC2_FLIP; initial 0; UniProt O15519 CFLAR; UniProt Q13158 FADD; UniProt Q15628 TRADD; UniProt P01375 TNF; UniProt P19438 TNFRSF1A
- TNFRC2:FLIP:FLIP [cytoplasm]: symbol TNFRC2_FLIP_FLIP; initial 0; UniProt O15519 CFLAR; UniProt Q13158 FADD; UniProt Q15628 TRADD; UniProt P01375 TNF; UniProt P19438 TNFRSF1A
- TNFRC2:FLIP:pCasp8 [cytoplasm]: symbol TNFRC2_FLIP_pCasp8; initial 0; UniProt Q14790 CASP8; UniProt O15519 CFLAR; UniProt Q13158 FADD; UniProt Q15628 TRADD; UniProt P01375 TNF; UniProt P19438 TNFRSF1A
- TNFRC2:FLIP:pCasp8:RIP:TRAF2 [cytoplasm]: symbol TNFRC2_FLIP_pCasp8_RIP_TRAF2; initial 0; UniProt Q12933 TRAF2; UniProt Q13546 RIPK1; UniProt Q14790 CASP8; UniProt O15519 CFLAR; UniProt Q13158 FADD; UniProt Q15628 TRADD; UniProt P01375 TNF; UniProt P19438 TNFRSF1A
- TNFRC2:pCasp8 [cytoplasm]: symbol TNFRC2_pCasp8; initial 0; UniProt Q14790 CASP8; UniProt Q13158 FADD; UniProt Q15628 TRADD; UniProt P01375 TNF; UniProt P19438 TNFRSF1A
- TNFRC2:pCasp8:pCasp8 [cytoplasm]: symbol TNFRC2_pCasp8_pCasp8; initial 0; UniProt Q14790 CASP8; UniProt Q13158 FADD; UniProt Q15628 TRADD; UniProt P01375 TNF; UniProt P19438 TNFRSF1A
- TNFRCint1 [cytoplasm]: initial 0; UniProt Q13546 RIPK1; UniProt Q12933 TRAF2; UniProt Q15628 TRADD; UniProt P01375 TNF; UniProt P19438 TNFRSF1A
- TNFRCint2 [cytoplasm]: initial 0; UniProt Q15628 TRADD; UniProt P01375 TNF; UniProt P19438 TNFRSF1A
- TNFRCint3 [cytoplasm]: initial 0; UniProt Q13158 FADD; UniProt Q15628 TRADD; UniProt P01375 TNF; UniProt P19438 TNFRSF1A
- TNFR_E [extracellular]: initial 0.005; UniProt P19438 TNFRSF1A
- TNF_E [extracellular]: initial 0.2688; UniProt P01375 TNF
- TNF:TNFR_E [extracellular]: symbol TNF_TNFR_E; initial 0; UniProt P01375 TNF; UniProt P19438 TNFRSF1A
- TNF:TNFR:TRADD [cytoplasm]: symbol TNF_TNFR_TRADD; initial 0; UniProt Q15628 TRADD; UniProt P01375 TNF; UniProt P19438 TNFRSF1A
- TRADD [cytoplasm]: initial 0.29344; UniProt Q15628 TRADD
- TRAF2 [cytoplasm]: initial 0.33056; UniProt Q12933 TRAF2
- XIAP [cytoplasm]: initial 7.83371; UniProt P98170 XIAP
- XIAP:Casp3 [cytoplasm]: symbol XIAP_Casp3; initial 0; UniProt P42574 CASP3; UniProt P98170 XIAP
- XIAP_mRNA [nucleus]: initial 0.000219646; Ensembl ENST00000371199
- cPARP [cytoplasm]: initial 0; UniProt P09874 PARP1
- pCasp3 [cytoplasm]: initial 0.8; UniProt P42574 CASP3
- pCasp6 [cytoplasm]: initial 0.064; UniProt P55212 CASP6
- pCasp8 [cytoplasm]: initial 3.2; UniProt Q14790 CASP8

Reactions
1. TNFR transport into membrane (transport): TNFR [cytoplasm] => TNFR_E [extracellular]
   rate = ka_1 * TNFR
   with ka_1 (TNFR transport into membrane ka) = 0.001 per second
2. TNFR Complex1 degradation (degradation): TNFRC1 [cytoplasm] => (nothing)
   rate = ka_10 * TNFRC1
   with ka_10 (TNFR Complex1 degradation ka) = 5.6e-05 per second
3. TNFR Complex2 degradation (degradation): TNFRC2 [cytoplasm] => (nothing)
   rate = ka_11 * TNFRC2
   with ka_11 (TNFR Complex2 degradation ka) = 5.6e-05 per second
4. TNFR Complex2~FLIP degradation (degradation): TNFRC2:FLIP [cytoplasm] => (nothing)
   rate = ka_12 * TNFRC2_FLIP
   with ka_12 (TNFR Complex2~FLIP degradation ka) = 5.6e-05 per second
5. TNFR Complex2~FLIP~FLIP degradation (degradation): TNFRC2:FLIP:FLIP [cytoplasm] => (nothing)
   rate = ka_13 * TNFRC2_FLIP_FLIP
   with ka_13 (TNFR Complex2~FLIP~FLIP degradation ka) = 5.6e-05 per second
6. TNFR Complex2~Procaspase-8 degradation (degradation): TNFRC2:pCasp8 [cytoplasm] => (nothing)
   rate = ka_14 * TNFRC2_pCasp8
   with ka_14 (TNFR Complex2~Procaspase-8 degradation ka) = 5.6e-05 per second
7. TNFR Complex2~Procaspase-8~Procaspase-8 degradation (degradation): TNFRC2:pCasp8:pCasp8 [cytoplasm] => (nothing)
   rate = ka_15 * TNFRC2_pCasp8_pCasp8
   with ka_15 (TNFR Complex2~Procaspase-8~Procaspase-8 degradation ka) = 5.6e-05 per second
8. TNFR Complex2~FLIP~Procaspase-8 degradation (degradation): TNFRC2:FLIP:pCasp8 [cytoplasm] => (nothing)
   rate = ka_16 * TNFRC2_FLIP_pCasp8
   with ka_16 (TNFR Complex2~FLIP~Procaspase-8 degradation ka) = 5.6e-05 per second
9. TNFR Complex2~FLIP~Procaspase-8~RIP~TRAF2 degradation (degradation): TNFRC2:FLIP:pCasp8:RIP:TRAF2 [cytoplasm] => (nothing)
   rate = ka_17 * TNFRC2_FLIP_pCasp8_RIP_TRAF2
   with ka_17 (TNFR Complex2~FLIP~Procaspase-8~RIP~TRAF2 degradation ka) = 5.6e-05 per second
10. TNF~TNFR binding and release (protein complex formation): TNF_E [extracellular] + TNFR_E [extracellular] <=> TNF:TNFR_E [extracellular]
   rate = ka_18 * TNFR_E * TNF_E - kd_18 * TNF_TNFR_E
   with kd_18 (TNF~TNFR binding and release kd) = 6.60377e-05 per second, ka_18 (TNF~TNFR binding and release ka) = 0.00953471 per a mole per second
11. TNF~TNFR~TRADD building (protein complex formation): TRADD [cytoplasm] + TNF:TNFR_E [extracellular] => TNF:TNFR:TRADD [cytoplasm]
   rate = ka_19 * TNF_TNFR_E * TRADD
   with ka_19 (TNF~TNFR~TRADD building ka) = 0.00427827 per a mole per second
12. TNFR production (production): (nothing) => TNFR [cytoplasm]
   rate = ka_2
   with ka_2 (TNFR production ka) = 2.8e-07 a mole per second
13. TNFR Complex1 building (protein complex formation): TNF:TNFR:TRADD [cytoplasm] + TRAF2 [cytoplasm] + RIP [cytoplasm] => TNFRC1 [cytoplasm]
   rate = ka_20 * RIP * TRAF2 * TNF_TNFR_TRADD
   with ka_20 (TNFR Complex1 building ka) = 0.0976562 per a mole squared per second
14. Receptor internalisation step1: TNFRC1 [cytoplasm] => TNFRCint1 [cytoplasm]
   rate = ka_21 * TNFRC1
   with ka_21 (Receptor internalisation step1 ka) = 0.001135 per second
15. Receptor internalisation step2: TNFRCint1 [cytoplasm] => TNFRCint2 [cytoplasm] + TRAF2 [cytoplasm] + RIP [cytoplasm]
   rate = ka_22 * TNFRCint1
   with ka_22 (Receptor internalisation step2 ka) = 0.001135 per second
16. Receptor internalisation step3: TNFRCint2 [cytoplasm] + 2 FADD [cytoplasm] => TNFRCint3 [cytoplasm]
   rate = ka_23 * FADD^2 * TNFRCint2
   with ka_23 (Receptor internalisation step3 ka) = 0.0118534 per a mole squared per second
17. Receptor internalisation step4: TNFRCint3 [cytoplasm] => TNFRC2 [cytoplasm]
   rate = ka_24 * TNFRCint3
   with ka_24 (Receptor internalisation step4 ka) = 0.1135 per second
18. FLIP recruitment to TNFR Complex2 (protein complex formation): FLIP [cytoplasm] + TNFRC2 [cytoplasm] => TNFRC2:FLIP [cytoplasm]
   rate = ka_25 * TNFRC2 * FLIP
   with ka_25 (FLIP recruitment to TNFR Complex2 ka) = 0.3125 per a mole per second
19. FLIP recruitment to TNFR Complex2~FLIP (protein complex formation): TNFRC2:FLIP [cytoplasm] + FLIP [cytoplasm] => TNFRC2:FLIP:FLIP [cytoplasm]
   rate = ka_26 * FLIP * TNFRC2_FLIP
   with ka_26 (FLIP recruitment to TNFR Complex2~FLIP ka) = 0.3125 per a mole per second
20. Procaspase-8 recruitment to TNFR Complex2 (protein complex formation): pCasp8 [cytoplasm] + TNFRC2 [cytoplasm] => TNFRC2:pCasp8 [cytoplasm]
   rate = ka_27 * TNFRC2 * pCasp8
   with ka_27 (Procaspase-8 recruitment to TNFR Complex2 ka) = 0.03125 per a mole per second
21. Procaspase-8 recruitment to TNFR Complex2~Procaspase-8 (protein complex formation): pCasp8 [cytoplasm] + TNFRC2:pCasp8 [cytoplasm] => TNFRC2:pCasp8:pCasp8 [cytoplasm]
   rate = ka_28 * TNFRC2_pCasp8 * pCasp8
   with ka_28 (Procaspase-8 recruitment to TNFR Complex2~Procaspase-8 ka) = 0.03125 per a mole per second
22. Caspase-8 activation by TNFR Complex2 (dissociation): TNFRC2:pCasp8:pCasp8 [cytoplasm] => Casp8 [cytoplasm] + TNFRC2 [cytoplasm]
   rate = ka_29 * TNFRC2_pCasp8_pCasp8
   with ka_29 (Caspase-8 activation by TNFR Complex2 ka) = 0.45 per second
23. TNFR degradation (degradation): TNFR_E [extracellular] => (nothing)
   rate = ka_3 * TNFR_E
   with ka_3 (TNFR degradation ka) = 5.6e-05 per second
24. FLIP recruitment to TNFR Complex2~Procaspase-8 (protein complex formation): TNFRC2:pCasp8 [cytoplasm] + FLIP [cytoplasm] => TNFRC2:FLIP:pCasp8 [cytoplasm]
   rate = ka_30 * FLIP * TNFRC2_pCasp8
   with ka_30 (FLIP recruitment to TNFR Complex2~Procaspase-8 ka) = 0.3125 per a mole per second
25. Procaspase-8 recruitment to TNFR Complex2~FLIP (protein complex formation): pCasp8 [cytoplasm] + TNFRC2:FLIP [cytoplasm] => TNFRC2:FLIP:pCasp8 [cytoplasm]
   rate = ka_31 * TNFRC2_FLIP * pCasp8
   with ka_31 (Procaspase-8 recruitment to TNFR Complex2~FLIP ka) = 0.3125 per a mole per second
26. Caspase-8 activation by TNFR Complex2~FLIP~Procaspase-8 (dissociation): TNFRC2:FLIP:pCasp8 [cytoplasm] => Casp8 [cytoplasm] + TNFRC2 [cytoplasm]
   rate = ka_32 * TNFRC2_FLIP_pCasp8
   with ka_32 (Caspase-8 activation by TNFR Complex2~FLIP~Procaspase-8 ka) = 0.3 per second
27. RIP~TRAF2 recruitment at TNFR Complex2~FLIP~Procaspase-8 (protein complex formation): TNFRC2:FLIP:pCasp8 [cytoplasm] + TRAF2 [cytoplasm] + RIP [cytoplasm] => TNFRC2:FLIP:pCasp8:RIP:TRAF2 [cytoplasm]
   rate = ka_33 * RIP * TRAF2 * TNFRC2_FLIP_pCasp8
   with ka_33 (RIP~TRAF2 recruitment at TNFR Complex2~FLIP~Procaspase-8 ka) = 0.00976562 per a mole squared per second
28. IKK activation by TNFR Complex2~FLIP~Procaspase-8~RIP~TRAF2 (stimulation): IKK [cytoplasm] => IKKa [cytoplasm]
   modifier: TNFRC2:FLIP:pCasp8:RIP:TRAF2 [cytoplasm] (raises the rate)
   rate = ka_34 * TNFRC2_FLIP_pCasp8_RIP_TRAF2 * IKK
   with ka_34 (IKK activation by TNFR Complex2~FLIP~Procaspase-8~RIP~TRAF2 ka) = 0.03125 per a mole per second
29. IKK turnover: (nothing) => IKK [cytoplasm]
   rate = ka_35 - kd_35 * IKK
   with kd_35 (IKK turnover kd) = 0.0001 per second, ka_35 (IKK turnover ka) = 6.4e-05 a mole per second
30. NF-kappaB turnover: (nothing) => NFkB [cytoplasm]
   rate = ka_36 - kd_36 * NFkB
   with kd_36 (NF-kappaB turnover kd) = 0.0001 per second, ka_36 (NF-kappaB turnover ka) = 1.6e-06 a mole per second
31. FLIP turnover: (nothing) => FLIP [cytoplasm]
   rate = ka_37 - kd_37 * FLIP
   with kd_37 (FLIP turnover kd) = 0.0001 per second, ka_37 (FLIP turnover ka) = 2.24902e-06 a mole per second
32. XIAP turnover: (nothing) => XIAP [cytoplasm]
   rate = ka_38 - kd_38 * XIAP
   with kd_38 (XIAP turnover kd) = 0.0001 per second, ka_38 (XIAP turnover ka) = 0.000772256 a mole per second
33. A20 turnover: (nothing) => A20 [cytoplasm]
   rate = ka_39 - kd_39 * A20
   with kd_39 (A20 turnover kd) = 0.0001 per second, ka_39 (A20 turnover ka) = 9.6e-06 a mole per second
34. RIP turnover: (nothing) => RIP [cytoplasm]
   rate = ka_4 - kd_4 * RIP
   with kd_4 (RIP turnover kd) = 0.0001 per second, ka_4 (RIP turnover ka) = 2.0256e-05 a mole per second
35. IKK* degradation (degradation): IKKa [cytoplasm] => (nothing)
   rate = ka_40 * IKKa
   with ka_40 (IKK* degradation ka) = 0.0001 per second
36. IkappaBalpha~NF-kappaB complex degradation (degradation): IkBa:NFkB [cytoplasm] => (nothing)
   rate = ka_41 * IkBa_NFkB
   with ka_41 (IkappaBalpha~NF-kappaB complex degradation ka) = 0.0001 per second
37. nuclear NF-kappaB degradation (degradation): NFkB_N [nucleus] => (nothing)
   rate = ka_42 * NFkB_N
   with ka_42 (nuclear NF-kappaB degradation ka) = 0.0001 per second
38. IkappaBalpha-mRNA degradation (degradation): IkBa_mRNA [nucleus] => (nothing)
   rate = ka_43 * IkBa_mRNA
   with ka_43 (IkappaBalpha-mRNA degradation ka) = 0.000394201 per second
39. IkappaBalpha degradation (degradation): IkBa [cytoplasm] => (nothing)
   rate = ka_44 * IkBa
   with ka_44 (IkappaBalpha degradation ka) = 0.00154022 per second
40. free nuclear IkappaBalpha degradation (degradation): IkBa_N [nucleus] => (nothing)
   rate = ka_45 * IkBa_N
   with ka_45 (free nuclear IkappaBalpha degradation ka) = 0.0001 per second
41. nuclear IkappaBalpha~NF-kappaB complex degradation (degradation): IkBa:NFkB_N [nucleus] => (nothing)
   rate = ka_46 * IkBa_NFkB_N
   with ka_46 (nuclear IkappaBalpha~NF-kappaB complex degradation ka) = 0.0001 per second
42. P-IkappaBa degradation (degradation): PIkBa [cytoplasm] => (nothing)
   rate = ka_47 * PIkBa
   with ka_47 (P-IkappaBa degradation ka) = 0.0115517 per second
43. A20-mRNA degradation (degradation): A20_mRNA [nucleus] => (nothing)
   rate = ka_48 * A20_mRNA
   with ka_48 (A20-mRNA degradation ka) = 0.000470498 per second
44. XIAP-mRNA degradation (degradation): XIAP_mRNA [nucleus] => (nothing)
   rate = ka_49 * XIAP_mRNA
   with ka_49 (XIAP-mRNA degradation ka) = 0.000104931 per second
45. TRADD turnover: (nothing) => TRADD [cytoplasm]
   rate = ka_5 - kd_5 * TRADD
   with kd_5 (TRADD turnover kd) = 0.0001 per second, ka_5 (TRADD turnover ka) = 2.9344e-05 a mole per second
46. FLIP-mRNA degradation (degradation): FLIP_mRNA [nucleus] => (nothing)
   rate = ka_50 * FLIP_mRNA
   with ka_50 (FLIP-mRNA degradation ka) = 0.000165744 per second
47. IKK activation by TNFR Complex1 (stimulation): IKK [cytoplasm] => IKKa [cytoplasm]
   modifier: TNFRC1 [cytoplasm] (raises the rate)
   rate = ka_51 * TNFRC1 * IKK
   with ka_51 (IKK activation by TNFR Complex1 ka) = 93.75 per a mole per second
48. IKK* inactivation (inhibition): IKKa [cytoplasm] => IKK [cytoplasm]
   rate = ka_52 * IKKa
   with ka_52 (IKK* inactivation ka) = 0.1 per second
49. TNFR Complex1 inactivation by A20 (inhibition): TNFRC1 [cytoplasm] => TNF:TNFR:TRADD [cytoplasm] + TRAF2 [cytoplasm]
   modifier: A20 [cytoplasm] (raises the rate)
   rate = ka_53 * TNFRC1 * A20
   with ka_53 (TNFR Complex1 inactivation by A20 ka) = 0.00625 per a mole per second
50. IkappaBalpha NF-kappaB association (protein complex formation): IkBa [cytoplasm] + NFkB [cytoplasm] => IkBa:NFkB [cytoplasm]
   rate = ka_54 * NFkB * IkBa
   with ka_54 (IkappaBalpha NF-kappaB association ka) = 1.25 per a mole per second
51. release and degradation of bound IkappaBalpha (degradation): IkBa:NFkB [cytoplasm] => PIkBa [cytoplasm] + NFkB [cytoplasm]
   modifier: IKKa [cytoplasm] (raises the rate)
   rate = ka_55 * IKKa * IkBa_NFkB
   with ka_55 (release and degradation of bound IkappaBalpha ka) = 0.104167 per a mole per second
52. NF-kappaB nuclear translocation (transport): NFkB [cytoplasm] => NFkB_N [nucleus]
   rate = ka_56 * NFkB
   with ka_56 (NF-kappaB nuclear translocation ka) = 0.0125 per second
53. IkappaBalpha-mRNA transcription (transcription): (nothing) => IkBa_mRNA [nucleus]
   modifier: NFkB_N [nucleus] (raises the rate)
   rate = ka_57 * NFkB_N
   with ka_57 (IkappaBalpha-mRNA transcription ka) = 3.0303e-05 per second
54. IkappaBalpha translation (translation): (nothing) => IkBa [cytoplasm]
   modifier: IkBa_mRNA [nucleus] (raises the rate)
   rate = ka_58 * IkBa_mRNA
   with ka_58 (IkappaBalpha translation ka) = 0.0606061 per second
55. IkappaBalpha nuclear translocation (protein complex formation): IkBa [cytoplasm] <=> IkBa_N [nucleus]
   rate = ka_59 * IkBa - kd_59 * IkBa_N
   with kd_59 (IkappaBalpha nuclear translocation kd) = 0.00257576 per second, ka_59 (IkappaBalpha nuclear translocation ka) = 0.005 per second
56. TRAF2 turnover: (nothing) => TRAF2 [cytoplasm]
   rate = ka_6 - kd_6 * TRAF2
   with kd_6 (TRAF2 turnover kd) = 0.0001 per second, ka_6 (TRAF2 turnover ka) = 3.3056e-05 a mole per second
57. IkappaBalpha binding NF-kappaB in nucleus (protein complex formation): IkBa_N [nucleus] + NFkB_N [nucleus] => IkBa:NFkB_N [nucleus]
   rate = ka_60 * NFkB_N * IkBa_N
   with ka_60 (IkappaBalpha binding NF-kappaB in nucleus ka) = 1.4348 per a mole per second
58. IkappaBalpha_NF-kappaB N-C export (transport): IkBa:NFkB_N [nucleus] => IkBa:NFkB [cytoplasm]
   rate = ka_61 * IkBa_NFkB_N
   with ka_61 (IkappaBalpha_NF-kappaB N-C export ka) = 0.0151515 per second
59. A20-mRNA transcription (transcription): (nothing) => A20_mRNA [nucleus]
   modifier: NFkB_N [nucleus] (raises the rate)
   rate = ka_62 * NFkB_N
   with ka_62 (A20-mRNA transcription ka) = 3.78788e-05 per second
60. A20 translation (translation): (nothing) => A20 [cytoplasm]
   modifier: A20_mRNA [nucleus] (raises the rate)
   rate = ka_63 * A20_mRNA
   with ka_63 (A20 translation ka) = 0.0151515 per second
61. XIAP-mRNA transcription (transcription): (nothing) => XIAP_mRNA [nucleus]
   modifier: NFkB_N [nucleus] (raises the rate)
   rate = ka_64 * NFkB_N
   with ka_64 (XIAP-mRNA transcription ka) = 3.33333e-05 per second
62. XIAP translation (translation): (nothing) => XIAP [cytoplasm]
   modifier: XIAP_mRNA [nucleus] (raises the rate)
   rate = ka_65 * XIAP_mRNA
   with ka_65 (XIAP translation ka) = 0.0506061 per second
63. FLIP-mRNA transcription (transcription): (nothing) => FLIP_mRNA [nucleus]
   modifier: NFkB_N [nucleus] (raises the rate)
   rate = ka_66 * NFkB_N
   with ka_66 (FLIP-mRNA transcription ka) = 3.33333e-05 per second
64. FLIP translation (translation): (nothing) => FLIP [cytoplasm]
   modifier: FLIP_mRNA [nucleus] (raises the rate)
   rate = ka_67 * FLIP_mRNA
   with ka_67 (FLIP translation ka) = 0.00687273 per second
65. Procaspase-8 turnover: (nothing) => pCasp8 [cytoplasm]
   rate = ka_68 - kd_68 * pCasp8
   with kd_68 (Procaspase-8 turnover kd) = 6.17284e-05 per second, ka_68 (Procaspase-8 turnover ka) = 0.000197531 a mole per second
66. Procaspase-3 turnover: (nothing) => pCasp3 [cytoplasm]
   rate = ka_69 - kd_69 * pCasp3
   with kd_69 (Procaspase-3 turnover kd) = 6.17284e-05 per second, ka_69 (Procaspase-3 turnover ka) = 4.93827e-05 a mole per second
67. FADD turnover: (nothing) => FADD [cytoplasm]
   rate = ka_7 - kd_7 * FADD
   with kd_7 (FADD turnover kd) = 0.0001 per second, ka_7 (FADD turnover ka) = 3.0944e-05 a mole per second
68. Procaspase-6 turnover: (nothing) => pCasp6 [cytoplasm]
   rate = ka_70 - kd_70 * pCasp6
   with kd_70 (Procaspase-6 turnover kd) = 6.17284e-05 per second, ka_70 (Procaspase-6 turnover ka) = 3.95062e-06 a mole per second
69. Caspase-8 degradation (degradation): Casp8 [cytoplasm] => (nothing)
   rate = ka_71 * Casp8
   with ka_71 (Caspase-8 degradation ka) = 5.78704e-05 per second
70. Caspase-3 degradation (degradation): Casp3 [cytoplasm] => (nothing)
   rate = ka_72 * Casp3
   with ka_72 (Caspase-3 degradation ka) = 5.78704e-05 per second
71. Caspase-6 degradation (degradation): Casp6 [cytoplasm] => (nothing)
   rate = ka_73 * Casp6
   with ka_73 (Caspase-6 degradation ka) = 5.78704e-05 per second
72. XIAP~Caspase-3 complex degradation (degradation): XIAP:Casp3 [cytoplasm] => (nothing)
   rate = ka_74 * XIAP_Casp3
   with ka_74 (XIAP~Caspase-3 complex degradation ka) = 5.78704e-05 per second
73. BAR turnover: (nothing) => BAR [cytoplasm]
   rate = ka_75 - kd_75 * BAR
   with kd_75 (BAR turnover kd) = 5.78704e-06 per second, ka_75 (BAR turnover ka) = 1.66603e-06 a mole per second
74. BAR~Caspase-8 complex degradation (degradation): BAR:Casp8 [cytoplasm] => (nothing)
   rate = ka_76 * BAR_Casp8
   with ka_76 (BAR~Caspase-8 complex degradation ka) = 5.78704e-05 per second
75. PARP turnover: PARP [cytoplasm] => (nothing)
   rate = ka_77 * PARP - kd_77
   with kd_77 (PARP turnover kd) = 9.64506e-06 a mole per second, ka_77 (PARP turnover ka) = 5.78704e-06 per second
76. CPARP degradation (degradation): cPARP [cytoplasm] => (nothing)
   rate = ka_78 * cPARP
   with ka_78 (CPARP degradation ka) = 5.78704e-06 per second
77. Caspase-3 activation (stimulation): pCasp3 [cytoplasm] => Casp3 [cytoplasm]
   modifier: Casp8 [cytoplasm] (raises the rate)
   rate = ka_79 * pCasp3 * Casp8
   with ka_79 (Caspase-3 activation ka) = 0.015625 per a mole per second
78. TNF~TNFR degradation (degradation): TNF:TNFR_E [extracellular] => (nothing)
   rate = ka_8 * TNF_TNFR_E
   with ka_8 (TNF~TNFR degradation ka) = 5.6e-05 per second
79. Caspase-6 activation (stimulation): pCasp6 [cytoplasm] => Casp6 [cytoplasm]
   modifier: Casp3 [cytoplasm] (raises the rate)
   rate = ka_80 * pCasp6 * Casp3
   with ka_80 (Caspase-6 activation ka) = 0.009375 per a mole per second
80. Caspase-8 activation (stimulation): pCasp8 [cytoplasm] => Casp8 [cytoplasm]
   modifier: Casp6 [cytoplasm] (raises the rate)
   rate = ka_81 * pCasp8 * Casp6
   with ka_81 (Caspase-8 activation ka) = 0.0015625 per a mole per second
81. XIAP~Caspase-3 complex formation (protein complex formation): Casp3 [cytoplasm] + XIAP [cytoplasm] <=> XIAP:Casp3 [cytoplasm]
   rate = ka_82 * XIAP * Casp3 - kd_82 * XIAP_Casp3
   with kd_82 (XIAP~Caspase-3 complex formation kd) = 0.001 per second, ka_82 (XIAP~Caspase-3 complex formation ka) = 0.625 per a mole per second
82. XIAP degradation due to Caspase-3 (degradation): XIAP [cytoplasm] => (nothing)
   modifier: Casp3 [cytoplasm] (raises the rate)
   rate = ka_83 * XIAP * Casp3
   with ka_83 (XIAP degradation due to Caspase-3 ka) = 1.875 per a mole per second
83. XIAP~Caspase-3 complex breakup (dissociation): XIAP:Casp3 [cytoplasm] => XIAP [cytoplasm]
   rate = ka_84 * XIAP_Casp3
   with ka_84 (XIAP~Caspase-3 complex breakup ka) = 5e-05 per second
84. negative feedback loop Caspase-3 on TNFR Complex1 (inhibition): RIP [cytoplasm] => (nothing)
   modifier: Casp3 [cytoplasm] (raises the rate)
   rate = ka_85 * RIP * Casp3
   with ka_85 (negative feedback loop Caspase-3 on TNFR Complex1 ka) = 0.15625 per a mole per second
85. FLIP degradation by Caspase-3 (degradation): FLIP [cytoplasm] => (nothing)
   modifier: Casp3 [cytoplasm] (raises the rate)
   rate = ka_86 * FLIP * Casp3
   with ka_86 (FLIP degradation by Caspase-3 ka) = 0.15625 per a mole per second
86. PARP cleavage as Casp3 substrate (cleavage): PARP [cytoplasm] => cPARP [cytoplasm]
   modifier: Casp3 [cytoplasm] (raises the rate)
   rate = ka_87 * Casp3 * PARP
   with ka_87 (PARP cleavage as Casp3 substrate ka) = 0.1875 per a mole per second
87. BAR~Caspase-8 complex formation (protein complex formation): Casp8 [cytoplasm] + BAR [cytoplasm] <=> BAR:Casp8 [cytoplasm]
   rate = ka_88 * BAR * Casp8 - kd_88 * BAR_Casp8
   with kd_88 (BAR~Caspase-8 complex formation kd) = 0.001 per second, ka_88 (BAR~Caspase-8 complex formation ka) = 0.520833 per a mole per second
88. TNF:TNFR:TRADD degradation (degradation): TNF:TNFR:TRADD [cytoplasm] => (nothing)
   rate = ka_9 * TNF_TNFR_TRADD
   with ka_9 (TNF:TNFR:TRADD degradation ka) = 0.02352 per second

This is schliemann1 (SBML model, repository ICB-DCM/solverstudy).

Organism: Homo sapiens